Genetic competence

Organism: Bacillus subtilis 168
Source: SubtiWiki functional category

Genes and their functions:
- addA (BSU_10630): DNA repair/ recombination
   product: ATP-dependent deoxyribonuclease (subunit A))
   reaction: the enzyme is functional as a heterodimer of the addA and addB subunits, that it is a rapid and processive DNA helicase, and that it catalyses DNA unwinding using one single-stranded DNA motor of 3'5' polarity located in the addA subunit [PMID 21071401]; the addB subunit contains a second putative ATP-binding pocket, but this does not contribute to the observed helicase activity and may instead be involved in the recognition of recombination hotspot sequences [PMID 21071401]; ATP + H2O => ADP + H+ + phosphate (according to UniProt)
- addB (BSU_10620): DNA repair/ recombination
   product: ATP-dependent deoxyribonuclease (subunit B))
   reaction: the enzyme is functional as a heterodimer of the addA and addB subunits, that it is a rapid and processive DNA helicase, and that it catalyses DNA unwinding using one single-stranded DNA motor of 3'5' polarity located in the addA subunit [PMID 21071401]; the addB subunit contains a second putative ATP-binding pocket, but this does not contribute to the observed helicase activity and may instead be involved in the recognition of recombination hotspot sequences [PMID 21071401]; ATP + H2O => ADP + H+ + phosphate (according to UniProt)
   cofactors: Fe-S cluster [PMID 29292548]
- bdbC (BSU_33470): oxidative folding of proteins
   product: thiol-disulfide oxidoreductase
   reaction: formation of thiol disulfide bonds in comEC and comGC (together with bdbD) [PMID 11744713]; oxidative folding of sunA (together with bdbB)
   localization: cell membrane (according to Swiss-Prot)
- bdbD (BSU_33480): oxidative folding of proteins
   product: thiol-disulfide oxidoreductase
   reaction: formation of thiol disulfide bonds in comEC and comGC (together with bdbC) [PMID 11744713]
   cofactors: Ca (2+) [PMID 19535335]
   localization: membrane, faced to the outer side of the membrane [PMID 19535335]
- coiA (BSU_11530): genetic competence
- comA (BSU_31680): regulation of genetic competence and quorum sensing
   product: two-component system response regulator
   EC: 4.4.1.19
   effectors: phosphorylation activates DNA binding; DNA-binding activity of ComA is inhibited by rapC [PMID 12950917], rapD [PMID 17227471], rapF [PMID 15968044, 22215984], rapH [PMID 17581123] and rapK [PMID 16816200]
   modification: phosphorylated by comP on an Asp residue
   localization: cytoplasm (according to Swiss-Prot)
- comC (BSU_28070): genetic competence
   product: processing protease
   reaction: processing and translocation of comGC, comGD, comGE and comGG [PMID 9723928]; Typically cleaves a -Gly-|-Phe- bond to release an N-terminal, basic peptide of 5-8 residues from type IV prepilin, and then N-methylates the new N-terminal amino group, the methyl donor being S-adenosyl-L-methionine (according to UniProt)
   localization: integral membrane protein [PMID 24164455]
- comEA (BSU_25590): genetic competence
   product: membrane DNA receptor
   reaction: stabilizes the attachment of transforming DNA at localized regions in the periplasm and then mediates uptake, probably by a Brownian ratchet mechanism [PMID 34126763]
   localization: cell membrane (integral), no distinct position [PMID 34928178, 24164455, 21278288]; localizes along the long axis of competent cells [PMID 37292776]
- comEB (BSU_25580): nucleotide scavenging
   product: dCMP deaminase
   reaction: deoxycytidylate monophosphate (dCMP) deaminase [PMID 31954084]; nucleotide scavenging protein for efficient reutilization of the products of degradation of the non-transforming strand during DNA uptake [PMID 33527432]
   localization: localizes to one or both cell poles [PMID 31954084, 21278288]
- comEC (BSU_25570): genetic competence
   product: DNA channel
   reaction: extracellular degradation of one strand of the dsDNA and uptake of the remaining ssDNA molecule [PMID 33772889]
   cofactors: Mn2+ (for nuclease activity) [PMID 33772889]
   localization: cell membrane [PMID 15661011]; localizes to one or both cell poles [PMID 34928178, 21278288]
- comER (BSU_25600): control of biofilm formation and sporulation via the phosphorelay
   product: putative pyrroline-5-carboxylate reductase
   reaction: the protein does not have significant pyrroline-5-carboxylate reductase activity and does not contribute to proline biosynthesis [PMID 28824574, 11418582]
- comFA (BSU_35470): genetic competence
   product: ATP-binding protein
   reaction: ATP + H2O => ADP + H+ + phosphate (according to UniProt); has ssDNA trsnslocase activity [PMID 35041498]
   cofactors: Zn2+ [PMID 28559293]
   modification: phosphorylated on Arg-20, Arg-186, and Arg-446 [PMID 22517742]
   localization: cell membrane [PMID 7984101]; localizes to cell poles in competent cells [PMID 16009133]; localizes to cell poles [PMID 21278288]; localizes along the long axis of competent cells [PMID 37695859]
- comFC (BSU_35450): nucleotide scavenging, control of motility
   product: ssDNA-binding protein
   modification: phosphorylated on Arg-74 [PMID 22517742]
   localization: localizes to one or both cell poles [PMID 21278288]
- comGA (BSU_24730): genetic competence
   product: traffic ATPase
   reaction: binds and transports transforming DNA; sequesters mreB during expression of [Pubmed|genetic competence] to inhibit cell elongation during escape from competence [PMID 26091431]
   modification: phosphorylated on Arg-28, Arg-71- and Arg-330 [PMID 22517742]
   localization: peripheral membrane protein [PMID 9723928]; localizes to cell poles in competent cells [PMID 16009133]; localizes to one cell pole, this depends on comEB [PMID 31954084, 21278288]
- comGB (BSU_24720): genetic competence, DNA uptake
   product: DNA transport machinery
   localization: cell membrane, polar localization [PMID 15083159, 21278288]
- comGC (BSU_24710): genetic competence
   product: major pilin
   reaction: captures extracellular DNA, pulls the bound DNA through the gap in the cell wall created during pilus biogenesis [PMID 37695859]
   localization: cell surface [PMID 9723928]; localizes to the cell membrane and the cytoplasm [PMID 21278288]; localizes to one single cell pole in the majority of the cells [PMID 21278288]; localizes along the long axis of competent cells [PMID 37292776]
- comGD (BSU_24700): genetic competence, DNA uptake
   product: minor pseudopilin
   localization: associated to the membrane via comGG [PMID 24164455]; cell surface [PMID 9723928]
- comGE (BSU_24690): genetic competence, DNA uptake
   product: minor pseudopilin
   localization: integral membrane protein [PMID 24164455]; cell surface [PMID 9723928]
- comGF (BSU_24680): genetic competence, DNA uptake
   product: DNA transport machinery
   localization: integral membrane protein [PMID 9723928]
- comGG (BSU_24670): genetic competence, DNA uptake
   product: minor pseudopilin
   localization: cell surface [PMID 9723928]
- comK (BSU_10420): regulation of genetic competence and DNA uptake
   product: competence transcription factor (CTF)
   modification: phosphorylated on Arg-65, Arg-157, Arg-161, Arg-165, Arg-186, and Arg-191 [PMID 22517742]
- comN (BSU_27660): regulation of competence and DNA uptake
   product: post-transcriptional regulator of comE expression
   reaction: post-transcriptional control of comEA expression [PMID 19028902]; promotes the accumulation of its target comEA mRNA to septal and polar sites [PMID 22582279]; required for oriC placement during spore development [PMID 27059541]
   localization: localizes to the division site and cell poles in a DivIVA dependent fashion [PMID 22582279]
- comP (BSU_31690): regulation of genetic competence and quorum sensing
   product: two-component sensor kinase
   reaction: autophosphorylation; phosphorylation of comA when bound to comX; ATP + protein L-histidine => ADP + protein N-phospho-L-histidine (according to UniProt)
   effectors: comX (extracellular)
   modification: autophosphorylation on a His residue
   localization: cell membrane [PMID 18763711]
- comQ (BSU_31710): regulation of quorum sensing
   product: prenyltransferase
   reaction: prenylation of comX on W-53 [PMID 22878193]
   localization: cell membrane (according to UniProt)
- comS (BSU_03500): control of ComK degradation
   product: antiadaptor protein (anti-MecA)
- comX (BSU_31700): Quorum sensing
   product: competence pheromone precursor
   modification: is synthesized as an inactive precursor, cleaved, and modified (prenylated) on W53 by comQ prior to excretion [PMID 28326143, 22878193]; ComX is degraded by subtilisin [PMID 29449835]
   localization: secreted (according to Swiss-Prot)
- comZ (BSU_11310): compentence
- dprA (BSU_16110): DNA repair/ recombination
   product: recombination mediator protein
   reaction: binds ssDNA, promotes displacement of ssbA and ssbB from ssDNA [PMID 23779106]; provides recA access to ssDNA during chromosomal transformation (together with recO) [PMID 22373918]; recA-ATP in concert with dprA and ssbA catalyzes DNA strand exchange, with ssbB as an accessory factor [PMID 25138221]; the ssbA-dprA mediator loads recA onto any fragmented linear SPP1 ssDNA [PMID 31876108]; anneals ssbA- or ssbB-coated complementary strands of transfecting SPP1 phage DNA, yielding tailed SPP1 duplex intermediates [PMID 31876108]; dprA, recO or viral single strand annealing G35P protein, may catalyze the annealing of complete linear phage genomes with redundant regions at the ends of the molecule, alone or with the help of an exonuclease, to produce a circular unit-length duplex viral genome ready to initiate replication [PMID 31876108]
   localization: transiently localizes to the cell pole, and co-localizes with the DNA uptake machinery [PMID 17630974]
- ebfC (BSU_00200): control of chromosome folding
   product: nucleoid-associated protein
   reaction: binds ssDNA [PMID 41118573]
   localization: nucleoid (according to UniProt)
- hag (BSU_35360): motility and chemotaxis
   product: flagellin protein
   localization: extracellular (no signal peptide), major component of the secretome [PMID 18957862]; membrane [PMID 18763711]
- kre (BSU_14020): control of ComK accumulation and of bistable competence gene expression
   product: ComK repressor
   reaction: stimulates comK mRNA degradation [PMID 26110430]; controls stability of several mRNAs (see Kre regulon) [PMID 26110430]
   localization: cytoplasm [PMID 26110430]
- mecA (BSU_11520): control of comK degradation, regulation of competence
   product: adaptor protein
   reaction: recruits protein for degradation by clpC-clpP [PMID 12598648]; inhibits transcription activation of spo0A-P (in complex with clpC) [PMID 29446505]
- med (BSU_11300): regulation of competence
   product: positive regulator of comK
   reaction: stimulates kinD-dependent phosphorylation of spo0A [PMID 21622736]
   localization: cell surface [PMID 12036071]
- motB (BSU_13680): Motility and chemotaxis
   product: flagellar stator subunit
   modification: protonation of Asp-24 is essential for torque generation [PMID 23888912, 9573160]
   localization: anchored to the cell wall, extending through the cell membrane [PMID 29196522]
- nin (BSU_03420): genetic transformation, DNA uptake
   product: inhibitor of the DNA degrading activity of nucA
   modification: phosphorylated on Arg-96 [PMID 22517742]
   localization: cell membrane (according to UniProt)
- nucA (BSU_03430): genetic transformation, DNA uptake
   product: membrane-associated nuclease
   localization: integral membrane protein [PMID 11359569]
- oppA (BSU_11430): initiation of sporulation, competence development
   product: oligopeptide ABC transporter (binding protein)
   reaction: required for the uptake of quorum sensing peptides such as phrH [PMID 21908671]
   modification: phosphorylation on (Tyr-301 OR Tyr-303) AND Thr-470 [PMID 17218307]
   localization: attached to the cell membrane (via oppB-oppC) [PMID 10092453]; at the outer side of the cell: extracellular (signal peptide) [PMID 18957862],  lipid modification as retention signal [PMID 18763711]
- oppB (BSU_11440): initiation of sporulation, competence development
   product: oligopeptide ABC transporter (permease)
   reaction: required for the uptake of quorum sensing peptides such as phrH [PMID 21908671]
   localization: cell membrane [PMID 10092453, 18763711]
- oppC (BSU_11450): initiation of sporulation, competence development
   product: oligopeptide ABC transporter (permease)
   reaction: required for the uptake of quorum sensing peptides such as phrH [PMID 21908671]
   localization: cell membrane [PMID 10092453]
- oppD (BSU_11460): initiation of sporulation, competence development
   product: oligopeptide ABC transporter (ATP-binding protein)
   reaction: required for the uptake of quorum sensing peptides such as phrH [PMID 21908671]
   localization: attached to the cell membrane (via oppB-oppC) [PMID 10092453]
- oppF (BSU_11470): initiation of sporulation, competence development
   product: oligopeptide ABC transporter (ATP-binding protein)
   reaction: required for the uptake of quorum sensing peptides such as phrH [PMID 21908671]
   localization: attached to the cell membrane (via oppB-oppC) [PMID 10092453]
- phrC (BSU_03780): control of ComA activity
   product: phosphatase (RapC) regulator / competence and sporulation stimulating factor (CSF)
   reaction: binds to rapC, this results in the inability of rapC to interact with comA [PMID 12950917]
- phrF (BSU_37470): control of ComA activity
   product: phosphatase (RapF) regulator
   reaction: binds to rapF, this results in the inability of rapF to interact with comA [PMID 15968044]
- phrK (BSU_18920): control of comA activity
   product: phosphatase (rapK) regulator
   reaction: inhibits rapK activity [PMID 16816200]
- pnpA (BSU_16690): DNA repair, competence development, RNA degradation
   product: polynucleotide phosphorylase (PNPase)
   EC: 2.7.7.8
   reaction: 3'-5' exoribonuclease, RNase; PNPase degrades the trp mRNA from RNA-TRAP complex; degradation of the slrA mRNA from the 3' end, through the rho-dependent terminator [PMID 26857544]; involved in double-strand break (DSB) repair via homologous recombination (HR) or non-homologous end-joining (NHEJ) [PMID 21859751]; degrades ssDNA (3' - 5') (stimulated by recA, inhibited by ssbA) [PMID 21859751]; can polymerize ssDNA at a free 3' OH end, stimulated by recN [PMID 21859751]; phosphate + RNA(n+1) => ribonucleoside 5'-diphosphate + RNA(n) (according to UniProt)
   localization: cytoplasm (homogeneous) [PMID 27708634]
- radC (BSU_28040): DNA repair
   product: probable DNA repair protein
   modification: phosphorylated on Arg-59 [PMID 22517742]
   localization: cytoplasm (Homogeneous) [PMID 16479537]
- rapC (BSU_03770): control of comA activity
   product: response regulator aspartate phosphatase
   reaction: control of comA activity [PMID 12950917]
   effectors: binding of phrC to rapC prevents it from binding comA [PMID 12950917]
- rapD (BSU_36380): control of comA-dependent gene expression
   product: response regulator aspartate phosphatase
   reaction: control of comA-dependent gene expression [PMID 17227471]
- rapF (BSU_37460): control of comA activity
   product: response regulator aspartate phosphatase
   reaction: control of comA activity [PMID 15968044]
   effectors: binding of phrF to rapF results in a conformational change of rapF and prevents it from binding comA [PMID 15968044, 22215984]
- rapK (BSU_18910): control of comA activity
   product: response regulator aspartate phosphatase
   reaction: control of comA activity [PMID 16816200]
   effectors: binding of phrK inhibits RapK activity [PMID 16816200]
- recA (BSU_16940): DNA repair/ recombination
   product: multifunctional protein involved in homologous recombination and DNA repair (lexA-autocleavage)
   reaction: RecA stimulates ssDNA phosphorylase activity of pnpA [PMID 21859751]; RecA-ATP in concert with dprA and ssbA catalyzes DNA strand exchange, with ssbB as an accessory factor [PMID 25138221]; RecA-dATP catalyzes strand exchange even in the absence of the accessory factors [PMID 25138221]; protects sporulating cells from DNA damage [PMID 26930481]; contributes to transfection with naked phage DNA [PMID 31876108]; recA polymerized on tailed SPP1 duplex intermediates invades a homologous region in another incomplete molecule, and in concert with recD2 helicase, reconstitutes a complete linear phage genome with redundant regions at the ends of the molecule [PMID 31876108]
   effectors: recO and dprA provide recA access to ssDNA during chromosomal transformation [PMID 22373918]; interaction with disA inhibits recA filament growth and recA-mediated DNA strand exchange [PMID 30916351]
   modification: phosphorylated on Arg-58 [PMID 22517742]; phosphorylated on Ser-2 [PMID 20509597] by yabT [PMID 23634894]
   localization: colocalizes to the replisome in response to endogenous and exogenous DNA damage and in response to damage-independent fork arrest (formation of DNA repair centers), repair center formation depends on recO and recR, and is facilitated by recF and ssbA [PMID 24891441]; Nucleoid (Mid-cell) [PMID 16479537]; localizes to one cell pole [PMID 21278288]; co-localizes with the DNA uptake machinery [PMID 17630974]; forms a transient, mobile focus associated with the chromosome during spore development [PMID 23634894]
- rok (BSU_14240): control of genome organization, silencing of horizontally acquired genes
   product: chromosomal loop anchor
   reaction: binds to extended regions of the B. subtilis genome that are characterized by a high A+T content and are known or believed to have been acquired by horizontal gene transfer [PMID 21085634]
   effectors: activity is modulated by interaction with dnaA [PMID 27902860]
- sbcC (BSU_10650): DNA inter-strand cross-link repair
   product: DNA exonuclease
   localization: Nucleoid (Mid-cell) [PMID 16479537]
- sbcD (BSU_10640): unknown
   product: exonuclease SbcD homolog
   localization: Cytoplasm (Homogeneous) [PMID 16479537]
- ssbB (BSU_36310): required for efficient genetic transformation
   product: single-strand DNA-binding protein
   reaction: binds and protects internalized foreign ssDNA [PMID 22373918]; RecA-ATP in concert with dprA and ssbA catalyzes DNA strand exchange, with ssbB as an accessory factor [PMID 25138221]
   effectors: phosphorylation strongly increases DNA-binding activity [PMID 16549871]
   modification: phosphorylated on Arg-55 [PMID 22517742]; phosphorylated on Tyr by ptkA, dephosphorylated by ptpZ [PMID 16549871]
   localization: localizes to cell poles in competent cells [PMID 16009133]; localizes to the DNA entry pole during transformation [PMID 22373918]; transiently localizes to the cell pole, and co-localizes with the DNA uptake machinery [PMID 17630974]
- yhaM (BSU_09930): uptake and processing of ssDNA
   product: 3′-deoxyribonuclease
   reaction: degradation of incoming ssDNA [PMID 40421801]
   localization: cytoplasm, with formation of foci [PMID 40421801, 16479537]
- yhfW (BSU_10390): unknown
   cofactors: Fe-S cluster [PMID 29292548]
- yhxC (BSU_10400): unknown
- yidC2 (BSU_23890): membrane insertion of proteins and protein secretion
   product: Sec-independent membrane protein translocase
   localization: membrane [PMID 22864117]
- yvcJ (BSU_34770): required for the expression of late competence genes
   product: GTPase
   reaction: binds and hydrolyzes nucleotides, required for the expression of late competence genes (comK, comS) [PMID 19074378]
   localization: can be localized in the cell either as a helical-like pattern or as foci close to the poles and the septa depending on growth phase and on growth medium [PMID 21709426]

Parent categories: Information processing > Genetics
